Ortholog: tropomodulin
KEGG ortholog K10370
Symbol: TMOD

[Pathways]
- Cytoskeleton in muscle cells (map04820)

[Functional classification]
- KEGG Orthology (KO) > Brite Hierarchies > Protein families: signaling and cellular processes > Cytoskeleton proteins
- Cytoskeleton proteins > Eukaryotic cytoskeleton proteins > Actin filaments / Microfilaments > Actin-binding proteins > Capping proteins

[Genes in model organisms]
- Homo sapiens (human): TMOD4, TMOD3, TMOD2, TMOD1
- Mus musculus (house mouse): Tmod1, Tmod4, Tmod3, Tmod2
- Drosophila melanogaster (fruit fly): tmod
- Caenorhabditis elegans (nematode): unc-94
- Rattus norvegicus (rat): Tmod1, Tmod4, Tmod3, Tmod2
- Danio rerio (zebrafish): tmod1, tmod4, tmod2

[References]
- Sung LA and Lin JJ. Erythrocyte tropomodulin binds to the N-terminus of hTM5, a tropomyosin isoform encoded by the gamma-tropomyosin gene. Biochem Biophys Res Commun 201:627-34 (1994) PMID:8002995
